Caption: The de novo and salvage NAD biosynthetic pathways in the budding yeast Saccharomyces cerevisiae. Pnc1, Npt1, Nma1 and Nma2, Qns1, and Qpt1 are nicotinamidase, nicotinic acid phosphoribosyltransferase, nicotinic acid mononucleotide adenylyltransferase 1 and 2, NAD synthetase, and quinolinic acid phosphoribosyltransfease, respectively. This pathway is also conserved in C. elegans, Drosophila and other invertebrates. Nic, nicotinamide; NA, nicotinic acid; NaMN, nicotinic acid mononucleotide.
Paper: A possibility of nutriceuticals as an anti-aging intervention: Activation of sirtuins by promoting mammalian NAD biosynthesis. Shin-ichiro Imai. Pharmacol Res. ;62(1):42-47. PMC2873125, F1
Pathway figure: The de novo and salvage NAD biosynthetic pathways in the budding yeast Saccharomyces cerevisiae
